Starch and sucrose metabolism in Lacticaseibacillus casei
Subsystem of Koduru2022 - Lactobacillus casei subsp. casei ATCC 393 (BioModels MODEL2210190001), a genome-scale metabolic model of Lacticaseibacillus casei. It holds 17 reactions and 15 genes.

- ATP + D-Fructose 1-phosphate -> ADP + D-Fructose 1,6-bisphosphate + H+ in the cytoplasm. fructose-1-phosphate kinase (EC 2.7.1.56), encoded by COBRAProtein210 [LBCZ_RS06280].
- H2O + Maltose -> 2 D-Glucose in the extracellular. exo alpha-glucosidase (EC 3.2.1.20), encoded by COBRAProtein386 [LBCZ_RS09735].
- H2O + Sucrose -> D-Fructose + D-Glucose in the cytoplasm. alpha-glucoside glucohydrolase (EC 3.2.1.48), encoded by COBRAProtein386 [LBCZ_RS09735].
- Maltose + Phosphate <-> beta-D-Glucose 1-phosphate + D-Glucose in the cytoplasm. maltose phosphorylase (EC 2.4.1.8), encoded by COBRAProtein383 [LBCZ_RS04545].
- H2O + alpha,alpha'-Trehalose 6-phosphate -> D-Glucose 6-phosphate + D-Glucose in the cytoplasm. trehalose-6-phosphate hydrolase (EC 3.2.1.93), encoded by COBRAProtein543 [LBCZ_RS02105].
- H2O + Trehalose -> 2 D-Glucose in the extracellular. exo alfa-1,4-glucosidase or trehalase (EC 3.2.1.28), encoded by COBRAProtein543 [LBCZ_RS02105].
- H2O + strch -> D-Glucose + Starch, structure 2 (1,6-{2[1,4-Glc], [1,4-Glc]}) in the cytoplasm. 1,4-alpha-D-Glucan glucanohydrolase (EC 3.2.1.1), encoded by COBRAProtein543 [LBCZ_RS02105].
- H2O + Starch, structure 2 (1,6-{2[1,4-Glc], [1,4-Glc]}) -> D-Glucose + Maltose in the cytoplasm. oligo-1,6-glucosidase (EC 3.2.1.10), encoded by COBRAProtein384 [LBCZ_RS04540].
- H2O + Maltose -> 2 D-Glucose in the cytoplasm. alpha-glucosidase (EC 3.2.1.20), encoded by COBRAProtein384 [LBCZ_RS04540].
- Cellulose + 3 H2O -> 4 D-Glucose in the cytoplasm. 1,4-beta-D-Glucan glucohydrolase (EC 3.2.1.21), encoded by COBRAProtein448 [LBCZ_RS02260] or COBRAProtein449 [LBCZ_RS10150] or COBRAProtein615 [LBCZ_RS02495] or COBRAProtein616 [LBCZ_RS09370].
- H2O + Stachyose -> D-Galactose + 14 H+ + Raffinose in the cytoplasm. Stachyose galactohydrolase, encoded by COBRAProtein260 [LBCZ_RS09600].
- H2O + Raffinose -> D-Fructose + Melibiose in the cytoplasm. invertase, cytoplasmic (EC 3.2.1.26), encoded by COBRAProtein221 [LBCZ_RS09745].
- H2O + Kestose 6 phosphate -> D-Fructose + Sucrose 6-phosphate in the cytoplasm. beta-fructofuranosidase(Kestose) (EC 3.2.1.26), encoded by COBRAProtein221 [LBCZ_RS09745].
- H2O + Sucrose 6-phosphate -> D-Fructose + D-Glucose 6-phosphate in the cytoplasm. beta-fructofuranosidase (EC 3.2.1.26), encoded by COBRAProtein221 [LBCZ_RS09745].
- Glycogen + Phosphate -> D-Glucose 1-phosphate in the cytoplasm. glycogen phosphorylase (EC 2.4.1.1), encoded by COBRAProtein285 [LBCZ_RS09345] and COBRAProtein286 [LBCZ_RS09350].
- ATP + D-Glucose 1-phosphate + H+ -> ADPglucose + Diphosphate in the cytoplasm. glucose-1-phosphate adenylyltransferase (EC 2.7.7.27), encoded by COBRAProtein288 [LBCZ_RS09360].
- ADPglucose -> ADP + Glycogen + H+ in the cytoplasm. glycogen synthase (ADPGlc) (EC 2.4.1.21), encoded by COBRAProtein287 [LBCZ_RS09355].

Genes: COBRAProtein210, COBRAProtein221, COBRAProtein285, COBRAProtein286, COBRAProtein287, COBRAProtein288, COBRAProtein383, COBRAProtein384, COBRAProtein386, COBRAProtein543, COBRAProtein448, COBRAProtein449, COBRAProtein615, COBRAProtein616, COBRAProtein260